MNXR204428: reaction in the MetaNetX namespace

Reaction: PMF [side 1] + Chloramphenicol 3-Glucuronide [side 1] = PMF [side 2] + Chloramphenicol 3-Glucuronide [side 2]
Mass and charge balanced. Transport between compartments.
Compounds:
- PMF (MNXM01; mnx:PMF), H, charge 1, SMILES [H+]
- Chloramphenicol 3-Glucuronide (MNXM1560574; vmhM:chlphncl_glc), C17H19Cl2N2O11, charge -1, SMILES O=C(O)[C@H]1O[C@@H](OC[C@@H](N=C([O-])C(Cl)Cl)[C@H](O)C2=CC=C([N+](=O)[O-])C=C2)[C@H](O)[C@@H](O)[C@@H]1O

The same reaction in each source database:
- VMH CHLPHNCL_GLCt2: h [extracellular] + Chloramphenicol 3-Glucuronide [extracellular] => h [cytosol] + Chloramphenicol 3-Glucuronide [cytosol]
- VMH CHLPHNCL_GLCt2pp: h [periplasm] + Chloramphenicol 3-Glucuronide [periplasm] => h [cytosol] + Chloramphenicol 3-Glucuronide [cytosol]
